Classification and regression tree analysis of genetic polymorphisms in cell cycle pathways and smoking status with OPL risk
Genetic Variations in Cell Cycle Pathway and the Risk of Oral Premalignant Lesions. Yuanqing Ye, et al. Cancer. ;113(9):2488-2495. PMC2577230, Figure 1
